Organism: Saccharomyces cerevisiae S288C
Source: Saccharomyces Genome Database

Activated targets (8):
- PNC1 (YGL037C), nicotinamidase: cellular response to hydrogen peroxide; chromatin immunoprecipitation-qPCR, cellular response to hydrogen peroxide
- CTT1 (YGR088W), catalase T: cellular response to hydrogen peroxide; chromatin immunoprecipitation-qPCR, cellular response to hydrogen peroxide
- ERG11 (YHR007C), sterol 14-demethylase
- ERG3 (YLR056W), C-5 sterol desaturase
- TFS1 (YLR178C), Tfs1p: cellular response to hydrogen peroxide; chromatin immunoprecipitation-qPCR, cellular response to hydrogen peroxide
- ERG6 (YML008C), sterol 24-C-methyltransferase
- ERG2 (YMR202W), C-8 sterol isomerase ERG2
- ALD4 (YOR374W), aldehyde dehydrogenase (NADP(+)) ALD4: cellular response to hydrogen peroxide; chromatin immunoprecipitation-qPCR, cellular response to hydrogen peroxide

Regulator: SET4
Regulator gene: YJL105W, Set4p
